Organism: Staphylococcus haemolyticus JCSC1435
Source: RegPrecise 3
Regulator type: RNA regulatory element
Size: 1 genes in 1 operons
Method: comparative genomics reconstruction; positions are relative to the first gene's start codon

Regulated operons:
Operon ykoY
  Element: ACAATTTGTCAGAGG... at -177 (score 69.9)
  ykoY (SH1937): Membrane protein TerC, possibly involved in tellurium resistance

Regulon: yybP-ykoY regulon
Regulator family: RF00080
Regulog: yybP-ykoY - Staphylococcaceae
